ZNF250 (zinc finger protein 250)
Signalling relations curated in SPIKE. Organism: Homo sapiens.

Interacts with: TRIM23 (IP) [PMID 16189514]; BEGAIN (Y2H) [PMID 16189514]; NAA10 (Y2H) [PMID 16189514]; GOLGA2 (IP) [PMID 16189514]; DPPA2 (IP) [PMID 16189514]; CCDC85B (Y2H) [PMID 16189514]; CEP44 (IP) [PMID 16189514]; HOOK1 (IP) [PMID 16189514]; LDOC1 (IP) [PMID 16189514]; ZBTB8A (IP) [PMID 16189514]; DVL2 (IP) [PMID 16713569]; HOOK2 (IP) [PMID 16189514]; KRTAP4-12 (IP) [PMID 16189514, 16713569]; ZNF165 (IP) [PMID 16189514]